Ortholog: translocating chain-associated membrane protein 1
KEGG ortholog K14010
Symbol: TRAM1

[Pathways]
Protein processing in endoplasmic reticulum (map04141)

[Genes in model organisms]
Homo sapiens (human): TRAM1L1, TRAM1
Mus musculus (house mouse): Tram1l1, Tram1
Drosophila melanogaster (fruit fly): TRAM
Caenorhabditis elegans (nematode): tram-1
Rattus norvegicus (rat): Tram1l1, Tram1
Danio rerio (zebrafish): tram1, zgc:113278

[Cross-references]
TC: 9.B.311.2.1 9.B.311.2.2 9.B.311.2.3

[References]
Oresic K et al. TRAM1 participates in human cytomegalovirus US2- and US11-mediated dislocation of an endoplasmic reticulum membrane glycoprotein. J Biol Chem 284:5905-14 (2009) doi:10.1074/jbc.M807568200
